Development Hedgehog Signaling which is the top scored pathway map in MetaCore enrichment analysis results
Identification of network-based biomarkers of cardioembolic stroke using a systems biology approach with time series data. Yung-Hao Wong, et al. BMC Syst Biol. 2015;9(Suppl 6):S4-S4. PMC4674888, F8

Development Hedgehog Signaling which is the top scored pathway map in MetaCore enrichment analysis results. The family of protein called Hedgehog controls and patterns various aspects of the vertebrate body plan such as survival, cell growth and etc. Ubiquitin was down-regulated while Cullin 3 and Cul3/SPOP/Rbx 1 E3 ligase complex was up-regulated in stoke samples at 3, 5, 24 hours and overall stroke samples as compared with control. ITCH was up-regulated in overall stroke samples. Figure 8-12: *Experimental data from all files is linked to and visualized on the maps as thermometer-like figures. Up-ward thermometers have red color and indicate up-regulated signals and down-ward (blue) ones indicate down-regulated expression levels of the genes. [The above paragraph is directly cited from the Metacore results.]

Candidate Homo sapiens genes, from OCR of the figure and alias matching: SHH, HHAT, DISP1, DHH, IHH, GAS1, CDON, BOC, PTCH1, SUFU, CDC37, KIF27, GRK2, STK36, SAP18, GLI1, GLI2, GLI3, NUMB, CTNNB1, RBX1, SPOP, SKP2
Candidate Mus musculus genes, from OCR of the figure and alias matching: Shh, Hhat, Disp1, Sha, Dhh, Ihh, Gas1, Cdon, Boc, Ptch1, Sufu, Cdc37, Kif27, Grk2, Stk36, Sap18, 20S, Gli1, Gli2, Gli3, tch, Numb, Ctnnb1, Rbx1, Spop, Skp2
